Organism: Homo sapiens
Category: Drug Action

## Compounds and other labels in the diagram
Linezolid

Pathway: Linezolid Drug Metabolism Action Pathway (PW144717)